5alpha-cholest-7-en-3beta-ol (Homo sapiens): relations recorded in Recon X
The pairs below are inferred automatically from reactions and complexes. Any citations are for those, not for the pair itself.

5alpha-cholest-7-en-3beta-ol is produced from 5alpha-cholest-8-en-3beta-ol [PMID 4475632, 5810070, 10391218, 10391219, 11111101, 12133002 and 2 more]; 5alpha-cholesta-7,24-dien-3beta-ol [PMID 7946524, 17984220, 19520779, 19520780].
5alpha-cholest-7-en-3beta-ol is used to produce 5alpha-cholest-8-en-3beta-ol [PMID 4475632, 5810070, 11111101, 12133002]; 5alpha-cholesta-7,24-dien-3beta-ol [PMID 7946524]; cholesta-5,7-dien-3beta-ol [PMID 10344195, 12189593, 12812989, 14404284, 26114596].